Arginine and proline metabolism in Escherichia coli DH5[alpha]
Subsystem of iEC1368_DH5a, a genome-scale metabolic model of Escherichia coli DH5[alpha]. It holds 46 reactions and 41 genes.
The model file names no subsystems; reactions are grouped by the subsystem or pathway that their identifiers have in BiGG, VMH, KEGG or MetaCyc, so a group may be only a fragment of its pathway.

reaction | equation | compartment | EC | gene rule | PMID
ACODA: Acetylornithine deacetylase | N2-Acetyl-L-ornithine + H2O -> Acetate + Ornithine | cytosol | 3.5.1.16, 3.5.1.14 | ArgE [locus_2905] | -
OCBT: Ornithine carbamoyltransferase | Carbamoyl phosphate + Ornithine <-> L-Citrulline + H+ + Phosphate | cytosol | 2.1.3.3 | ArgI [locus_3438] or Deleted [deleted] | -
ARGSS: Argininosuccinate synthase | L-Aspartate + ATP + L-Citrulline -> AMP + N(omega)-(L-Arginino)succinate + H+ + Diphosphate | cytosol | 6.3.4.5 | ArgG [locus_1663] | -
ARGSL: Argininosuccinate lyase | N(omega)-(L-Arginino)succinate <-> L-Arginine + Fumarate | cytosol | 4.3.2.1 | ArgH [locus_2908] | -
ARGDC: Arginine decarboxylase | L-Arginine + H+ -> Agmatine + CO2 | cytosol | 4.1.1.19 | AdiA [locus_1146] | -
AGMT: Agmatinase | Agmatine + H2O -> Putrescine + Urea | cytosol | 3.5.3.11 | SpeB [locus_2198] | -
PTRCTA: Putrescine Transaminase | 2-Oxoglutarate + Putrescine -> 4-Aminobutanal + L-Glutamate | cytosol | 2.6.1.29, 2.6.1.82 | PatA [locus_1763] | -
ABUTD: Aminobutyraldehyde dehydrogenase | 4-Aminobutanal + H2O + NAD+ -> 4-Aminobutanoate + 2 H+ + NADH | cytosol | 1.2.1.19, 1.2.1.3, 1.2.1.- | Prr [locus_3521] | -
ABTA: 4-aminobutyrate transaminase | 4-Aminobutanoate + 2-Oxoglutarate -> L-Glutamate + Succinic semialdehyde | cytosol | 2.6.1.19 | GabT [locus_346] or PuuE [locus_3231] | -
ACGS: N-acetylglutamate synthase | Acetyl-CoA + L-Glutamate -> N-Acetyl-L-glutamate + CoA + H+ | cytosol | 2.3.1.1 | ArgA [locus_508] | -
ACGK: Acetylglutamate kinase | N-Acetyl-L-glutamate + ATP -> N-Acetyl-L-glutamyl 5-phosphate + ADP | cytosol | 2.7.2.8 | ArgB [locus_2907] | -
AGPR: N-acetyl-g-glutamyl-phosphate reductase | N-Acetyl-L-glutamate 5-semialdehyde + NADP+ + Phosphate <-> N-Acetyl-L-glutamyl 5-phosphate + H+ + NADPH | cytosol | 1.2.1.38 | ArgC [locus_2906] | -
ACOTA: Acetylornithine transaminase | N2-Acetyl-L-ornithine + 2-Oxoglutarate <-> N-Acetyl-L-glutamate 5-semialdehyde + L-Glutamate | cytosol | 2.6.1.11 | AstC [locus_640] or ArgD [locus_2683] | -
NACODA: N-acetylornithine deacetylase | N-Acetyl-L-glutamate 5-semialdehyde + H2O -> Acetate + L-Glutamate 5-semialdehyde | cytosol | - | ArgE [locus_2905] | -
G5SADs: L-glutamate 5-semialdehyde dehydratase (spontaneous) | L-Glutamate 5-semialdehyde -> 1-Pyrroline-5-carboxylate + H2O + H+ | cytosol | - | none (spontaneous) | -
P5CD: 1-pyrroline-5-carboxylate dehydrogenase | 1-Pyrroline-5-carboxylate + 2 H2O + NAD+ -> L-Glutamate + H+ + NADH | cytosol | 1.5.1.12, 1.2.1.88 | PutA [locus_3802] | -
GLU5K: Glutamate 5-kinase | ATP + L-Glutamate -> ADP + L-Glutamate 5-phosphate | cytosol | 2.7.2.11 | ProB [locus_4300] | -
G5SD: Glutamate-5-semialdehyde dehydrogenase | L-Glutamate 5-phosphate + H+ + NADPH -> L-Glutamate 5-semialdehyde + NADP+ + Phosphate | cytosol | 1.2.1.41 | ProA [locus_4301] | -
UNK3: 2-keto-4-methylthiobutyrate transamination | 2-keto-4-methylthiobutyrate + L-Glutamate -> 2-Oxoglutarate + L-Methionine | cytosol | 2.6.1.57, 2.6.1.5 | - | -
SOTA: Succinylornithine transaminase | 2-Oxoglutarate + N2-Succinyl-L-ornithine -> L-Glutamate + N2-Succinyl-L-glutamate 5-semialdehyde | cytosol | 2.6.1.81 | AstC [locus_640] | -
SGSAD: Succinylglutamic semialdehyde dehydrogenase | H2O + NAD+ + N2-Succinyl-L-glutamate 5-semialdehyde -> 2 H+ + NADH + N2-Succinyl-L-glutamate | cytosol | 1.2.1.71 | AstD [locus_642] | -
SGDS: Succinylglutamate desuccinylase | H2O + N2-Succinyl-L-glutamate -> L-Glutamate + Succinate | cytosol | 3.5.1.96 | AstE [locus_644] | -
P5CR: Pyrroline-5-carboxylate reductase | 1-Pyrroline-5-carboxylate + 2 H+ + NADPH -> NADP+ + L-Proline | cytosol | 1.5.1.2 | ProC [locus_2260] | -
PROD2: Proline dehydrogenase | FAD + L-Proline -> 1-Pyrroline-5-carboxylate + FADH2 + H+ | cytosol | 1.5.-.-, 1.5.99.8 | PutA [locus_3802] | -
GHBDHx: Gamma-hydroxybutyrate dehydrogenase (NADH) | H+ + NADH + Succinic semialdehyde <-> Gamma-hydroxybutyrate + NAD+ | cytosol | 1.1.1.61 | YihU [locus_2824] | -
SSALx: Succinate-semialdehyde dehydrogenase (NAD) | H2O + NAD+ + Succinic semialdehyde -> 2 H+ + NADH + Succinate | cytosol | 1.2.1.16, 1.2.1.24 | Sad [locus_3489] | -
SSALy: Succinate-semialdehyde dehydrogenase (NADP) | H2O + NADP+ + Succinic semialdehyde -> 2 H+ + NADPH + Succinate | cytosol | 1.2.1.79, 1.2.1.16 | GabD [locus_345] or Sad [locus_3489] | -
SPMS: Spermidine synthase | S-Adenosylmethioninamine + Putrescine -> 5-Methylthioadenosine + H+ + Spermidine | cytosol | 2.5.1.16 | SpeE [locus_1516] | -
MTAN: Methylthioadenosine nucleosidase | 5-Methylthioadenosine + H2O -> 5-Methylthio-D-ribose + Adenine | cytosol | 3.2.2.9, 3.2.2.16 | Mtn [locus_1474] | -
MTRK: 5-methylthioribose kinase | 5-Methylthio-D-ribose + ATP -> 5-Methylthio-5-deoxy-D-ribose 1-phosphate + ADP + H+ | cytosol | 2.7.1.100 | - | -
MTRI: 5-methylthioribose-1-phosphate isomerase | 5-Methylthio-5-deoxy-D-ribose 1-phosphate <-> 5-Methylthio-5-deoxy-D-ribulose 1-phosphate | cytosol | 5.3.1.23 | - | -
MDRPD: 5-Methylthio-5-deoxy-D-ribulose 1-phosphate dehydratase | 5-Methylthio-5-deoxy-D-ribulose 1-phosphate -> 2,3-diketo-5-methylthio-1-phosphopentane + H2O | cytosol | 4.2.1.109 | - | -
DKMPPD: 2,3-diketo-5-methylthio-1-phosphopentane degradation reaction | 2,3-diketo-5-methylthio-1-phosphopentane + H2O + O2 -> 2-keto-4-methylthiobutyrate + Formate + 2 H+ + Phosphate | cytosol | - | - | -
DKMPPD3: 2,3-diketo-5-methylthio-1-phosphopentane degradation reaction | 2,3-diketo-5-methylthio-1-phosphopentane + 3 H2O + 2 NAD+ -> 2-keto-4-methylthiobutyrate + Formate + 4 H+ + 2 NADH + Phosphate | cytosol | - | - | -
GSPMDS: Glutathionylspermidine synthetase | ATP + Reduced glutathione + Spermidine -> ADP + Glutathionylspermidine + H+ + Phosphate | cytosol | 6.3.1.8, 6.3.1.9 | Gss [locus_3623] | -
GSPMDA: Glutathionylspermidine amidase | Glutathionylspermidine + H2O -> Reduced glutathione + Spermidine | cytosol | 3.5.1.-, 3.5.1.78 | Gss [locus_3623] | -
SPMDAT1: Spermidine acetyltransferase | Acetyl-CoA + Spermidine -> N1-Acetylspermidine + CoA + H+ | cytosol | 2.3.1.57 | SpeG [locus_806] | -
SPMDAT2: Spermidine acetyltransferase (N8) | Acetyl-CoA + Spermidine -> CoA + H+ + N8-Acetylspermidine | cytosol | 2.6.1.29, 2.3.1.57 | SpeG [locus_806] | -
AST: Arginine succinyltransferase | L-Arginine + Succinyl-CoA -> CoA + H+ + N2-Succinyl-L-arginine | cytosol | 2.3.1.109 | AstA [locus_641] | -
SADH: Succinylarginine dihydrolase | 2 H2O + 2 H+ + N2-Succinyl-L-arginine -> CO2 + 2 Ammonium + N2-Succinyl-L-ornithine | cytosol | 3.5.3.23 | AstB [locus_643] | -
ORNDC: Ornithine Decarboxylase | H+ + Ornithine -> CO2 + Putrescine | cytosol | 4.1.1.17 | SpeC [locus_2228] or SpeF [locus_3838] | -
ADMDC: Adenosylmethionine decarboxylase | S-Adenosyl-L-methionine + H+ -> S-Adenosylmethioninamine + CO2 | cytosol | 4.1.1.50 | SpeD [locus_1517] | -
APCS: Aminopropylcadaverine synthase | 1,5-Diaminopentane + S-Adenosylmethioninamine -> 5-Methylthioadenosine + H+ + N-3-aminopropyl-1,5-diaminopentane | cytosol | 2.5.1.16 | SpeE [locus_1516] | -
AMPTASEPG: Aminopeptidase (pro-gly) | H2O + L-Prolinylglycine -> Glycine + L-Proline | cytosol | - | PepA [locus_3445] or PepD [locus_4178] or PepB [locus_1307] or PepN [locus_229] | -
ARGDCpp: Arginine decarboxylase | L-Arginine + H+ -> Agmatine + CO2 | periplasm | 4.1.1.19 | SpeA [locus_2199] | -
CBPS: Carbamoyl-phosphate synthase (glutamine-hydrolysing) | 2 ATP + L-Glutamine + H2O + Bicarbonate -> 2 ADP + Carbamoyl phosphate + L-Glutamate + 2 H+ + Phosphate | cytosol | 6.3.5.5 | CarA [locus_1609] and CarB [locus_1608] | -

Genes: ArgB, ArgA, GabT, PuuE, Prr, ArgE, AstC, ArgD, SpeD, SpeB, ArgC, PepA, PepD, PepB, PepN, SpeE, AdiA, SpeA, ArgH, ArgG, CarA, CarB, AstA, ProA, YihU, Gss, ProB, Mtn, ArgI, Deleted, SpeC, SpeF, PutA, ProC, PatA, SpeG, AstB, Sad, GabD, AstE, AstD